MNXR178416: RXN0-298.c

Reaction: MONOMER0-164 (MNXM570859) = PD00291 (MNXM588828) + cyanate (MNXM727224)
Not balanced or not checked.

The same reaction in each source database:
- ModelSEED rxn28643 (RXN0-298.c): Cyanate + PD00291 = MONOMER0-164
